# PTMA (prothymosin alpha)

Organism: Homo sapiens
Source: OmniPath curated transcription factor targets

Targets, with the resources that list them (4):
- CDKN1A (cyclin dependent kinase inhibitor 1A): TRRUST; PMID 16540664
- IDO1 (indoleamine 2,3-dioxygenase 1): TRRUST; PMID 21176371, 21575365
- IDO2 (indoleamine 2,3-dioxygenase 2): TRRUST; PMID 21176371, 21575365
- TLR9 (toll like receptor 9): TRRUST; PMID 21176371, 21575365
